Verapamil Drug Metabolism Action Pathway (SMP0143106, PW144774)

Organism: Homo sapiens
Category: Drug Action

Compounds and other labels in the diagram:
Verapamil